Major oncogenic signaling networks in cancer
Advances in Precision Oncology: From Molecular Profiling to Regulatory-Approved Targeted Therapies. Petar Brlek, et al. Cancers (Basel). 2025 Nov;17(21). PMC12607717, F1

Major oncogenic signaling networks in cancer. The PI3K/AKT/mTOR cascade (1) promotes growth and survival, while the MAPK/ERK pathway (2) drives proliferation via RAS–RAF–MEK–ERK activation. The Wnt/β-catenin pathway (3) regulates cell fate and proliferation. Additionally, the JAK-STAT pathway (4) promotes proliferation via phosphorylation. Upstream, the EGFR/HER2 receptor axis functions as a central signaling hub and therapeutic target, with multiple inhibitors directed against its activation. CDK 4/6 inhibitors (5) can halt the cell cycle directly, by allowing Rb to exact its inhibitory effect on E2F. In the case of ESR1 mutations (6), targeted therapy can stimulate proteolysis of the abnormal protein, halting aberrant proliferation stimulation (created with Biorender.com accessed on 20 September 2025)

Automatic matches of the figure's words to Homo sapiens gene names (unchecked): EGFR, APC, GSK3B, GRB2, CTNNB1, PTEN, ELK1, BAD, BCL2, CCND1, ESR1
